Pathway figure: Reconstitution of Polyketide-Derived Meroterpenoid Biosynthetic Pathway in Aspergillus oryzae
Paper: Reconstitution of Polyketide-Derived Meroterpenoid Biosynthetic Pathway in Aspergillus oryzae. Takayoshi Awakawa, et al. J Fungi (Basel). 2021 Jun;7(6):486. PMC8235479, F2

Caption: Biosynthetic pathway of pyripyropene A.
